Pathway figure: Characterization of FGF23-Dependent Egr-1 Cistrome in the Mouse Renal Proximal Tubule
Paper: Characterization of FGF23-Dependent Egr-1 Cistrome in the Mouse Renal Proximal Tubule. Anthony A. Portale, et al. PLoS One. 2015;10(11):e0142924. PMC4654537, F6
Automatic matches of the figure's words to Homo sapiens gene names (unchecked): ALAD, AR, FCHO1, PNPO, CLPP, PALM, GALT, PPARD, GALM, CMBL, SCAI, CHRNB1
Automatic matches of the figure's words to Mus musculus gene names (unchecked): Alad, te, pr, sar, ap, Ar, Fcho1, Pnpo, Clpp, Palm, Galt, Ppard, Galm, Cmbl, Scai, Chrnb1

Caption: A. Network of common genes found in CHIP-seq and microarray datasets. Ubiquitin C (UBC) shown as the central regulator. B. Network of common genes found in CHIP-seq, microarray and Col4a3-/- mice datasets, C. Network of common genes found in CHIP-seq and FGF23Tg datasets and, D. Network of common genes found in microarray and FGF23Tg datasets. The networks are built according to the identified interconnected pathways involving the majority of genes displaying direct interactions. Genes represented in gray belong to the dataset. Genes represented in white are intermediary regulators that do not belong to the cluster.
